Regulog: TtrR - Shewanellaceae
Species: Shewanellaceae
Database: RegPrecise 3
Biological process: Tetrathionate reduction
Effector: Tetrathionate
Regulator family: LuxR
Regulator type: Transcription factor
Genomes: Shewanella sp MR-4 (5 genes); Shewanella sp ANA-3 (5 genes); Shewanella putrefaciens CN-32 (5 genes); Shewanella baltica OS155 (5 genes); Shewanella sp W3-18-1 (5 genes)
Most common sites: ACTATAGTGGTTTTCCACATATCG, CGATATGTGGAAAACCACTATAGT, CGATATGTGGAAAACCACTATAGA, TCTATAGTGGTTTTCCACATATCG, ACTATAGTGGTTTTCCACATAGCG, CGCTATGTGGAAAACCACTATAGT

Regulated gene orthologs, most conserved first:
- ttrB (Tetrathionate reductase subunit B): 5 of 5 genomes (Shewmr4_0635, Shewana3_0635, Sputcn32_0664, Sbal_0591, Sputw3181_3510)
- ttrC (Tetrathionate reductase subunit C): 5 of 5 genomes (Shewmr4_0634, Shewana3_0634, Sputcn32_0663, Sbal_0590, Sputw3181_3511)
- ttrA (Tetrathionate reductase subunit A): 5 of 5 genomes (Shewmr4_0633, Shewana3_0633, Sputcn32_0662, Sbal_0589, Sputw3181_3512)
- ttrS (Tetrathionate reduction sensor protein TtrS): 5 of 5 genomes (Shewmr4_0636, Shewana3_0636, Sputcn32_0665, Sbal_0592, Sputw3181_3509)
- ttrR (Tetrathionate reduction response regulator protein TtrR, LuxR family): 5 of 5 genomes (Shewmr4_0637, Shewana3_0637, Sputcn32_0666, Sbal_0593, Sputw3181_3508)
